EC 1.4.3.3: D-amino-acid oxidase (BRENDA) (part 17 of 19)
Reaction: a D-amino acid + H2O + O2 = a 2-oxo carboxylate + NH3 + H2O2

Storage:
- -20°C, immobilized on microbiosensor, more than 160 days, 2% loss of activity; Sus scrofa, Rhodotorula toruloides [Pernot 2008]
- -20°C, several months; Rhodotorula toruloides [Molla 2000]
- -20°C, wild-type and mutant enzyme M213R are stable for several months; Rhodotorula toruloides [Sacchi 2002]
- -80°C, 2-3 months, stable; Rhodotorula toruloides [Simonetta 1987]
- 22°C, free enzyme, 10 days, 20% residual activity; Rhodotorula toruloides [Kuan 2008]
- 22°C, immobilized enzyme, 10 days, 74% residual activity; Rhodotorula toruloides [Kuan 2008]
- 25°C, free enzyme, 14 days, 50% loss of activity; Rhodotorula toruloides [Wang 2008b]
- 25°C, immobilized enzyme, 18 days, 50% loss of activity; Rhodotorula toruloides [Wang 2008b]
- 30°C, 1 week, no loss of activity; Rubrobacter xylanophilus [Takahashi 2014]
- 4°C, immobilized enzyme, 1 month, 10% loss of activity; Rhodotorula toruloides, Trigonopsis variabilis [Wang 2008b]
- 4°C, pH 6.5, 3.2 M ammonium sulfate, crystallized, several months; Sus scrofa [Bergmeyer 1974]
- frozen, 50% loss of activity after 7 days; Trigonopsis variabilis [Kubicek-Pranz 1985]

Oxidation stability:
- double DAO exhibits a half-life of about 30 min in the presence of 10 mM H2O2 which is 1.5fold longer compared to the native DAO; Trigonopsis variabilis [Wang 2008a]
- double DAO exhibits a half-life of about 60 min in the presence of 10 mM H2O2 which is 2fold longer compared to the native DAO; Rhodotorula toruloides [Wang 2008a]
- in the presence of 10 mM H2O2, immobilized DAO exhibits a half-life of about 3 h giving 6fold greater stability than the soluble form; Trigonopsis variabilis [Wang 2008b]
- in the presence of 10 mM H2O2, immobilized DAO exhibits a half-life of about 8 h giving 16fold greater stability than the soluble form; Rhodotorula toruloides [Wang 2008b]
- oxidation of Cys108 into a stable cysteine sulfinic acid causes both decreased activity and stability of the enzyme; Trigonopsis variabilis [Nidetzky 2007]
- the immobilized enzyme (onto Ni2+-chelated NTA magnetic beads) does not show any loss of activity in the presence of 10 mM H2O2 after 2 h incubation which is observed in case of free enzyme, the residual activity of the immoblized enzyme after 9 h is 72% compared with 22% of the free enzyme; Rhodotorula toruloides [Kuan 2008]

Organic solvents:
- Triton X-114 (less than 10% decrease of enzyme activity after Triton X-114 treatment, sonication, lyophilization or repeated freezing-thawing); Sus scrofa [Fang 2008]

Crystal structure:
- 3D structure of the enzyme in complex with the competitive inhibitor anthranilate is solved at 1.9 A resolution; Rhodotorula toruloides [Pollegioni 2002]
- crystallization of a single point mutant, X-ray diffraction structure determination and analysis at 1.8 A resolution; Trigonopsis variabilis [Khoronenkova 2008b]
- enzyme with bound inhibitor 3-hydroxyquinolin-2(1H)-one, X-ray diffraction structure determination and analysis; Rattus norvegicus, Homo sapiens [Duplantier 2009]
- hanging-drop vapor diffusion method, crystal structure of the enzyme in complex with the competitive inhibitor benzoate at a resolution of 2.5 A; Homo sapiens [Kawazoe 2006]
- in complex with benzoate; Homo sapiens [Pollegioni 2007a]
- in complex with D-serine or 3,4-dihydroxy-D-phenylalanine, hanging drop vapour diffusion method; Homo sapiens [Kawazoe 2007b]
- sitting drop vapor diffusion method, using 10-15% (w/v) PEG 4000, 0.1 M sodium citrate, pH 8.0, 0.2 M ammonium dihydrogen phosphate, and 10% (v/v) glycerol; Homo sapiens [Hondo 2013]
- structure of mutant P219L in complex with FAD and benzoate at 2.25 A resolution displays conformational changes of the active site and lid. The distances between the H-bond-forming atoms of arginine 283 and benzoate and the relative position between the aromatic rings of tyrosine 224 and benzoate are changed in the P219L complex; Homo sapiens [Rachadech 2020]
- structure of mutant Y228L/R283G in complex with (R)-1-phenylethan-1-amine. The phenyl ring is flipped to the xylene ring of the isoalloxadine ring of FAD. The side chain of Phe242 rotates approximately 60 degrees between the wild-type and variant and forms part of the active site wall, while the phenyl ring of (R)-1-phenylethan-1-amine forms a hydrophobic interaction along with this rotation; Sus scrofa [Yasukawa 2020]
- structures of DAO in complex with thiophene carboxylic acid inhibitors. Residue Tyr224 is tightly stacked with the thiophene ring of the inhibitors, resulting in the disappearance of the secondary pocket observed with other DAO inhibitors. Tyr224 prefers the stacked conformation irrespective of whether Tyr224 is stacked or not in the initial state of the simulations. The active site is tightly closed with an extensive network of hydrogen bonds including those from Tyr224 in the stacked conformation; Homo sapiens [Kato 2018]
- substrate-free or in complex with imino-DOPA, hanging drop vapour diffusion method, at 20°C; Homo sapiens [Kawazoe 2007a]

Cloning:
- cDNA library screening; Rhodotorula toruloides [Rosini 2009]
- DNA and amino acid sequence determination and analysis, sequence comparison, expression of the enzyme fused to the maltose-binding protein in Escherichia coli strain TB1; Zea mays [Gholizadeh 2009]
- expressed in Arabidopsis thaliana and in Escherichia coli DH5alpha cells; Bradyrhizobium japonicum [Han 2015]
- expressed in Escherichia coli; Trigonopsis variabilis, Rhodotorula toruloides, Homo sapiens [Khoronenkova 2008a, Pernot 2008, Pollegioni 2007a]
- expressed in Escherichia coli BL21 (DE3) cells; Trigonopsis variabilis [Kim 2008]
- expressed in Escherichia coli BL21(DE3) cells; Trigonopsis variabilis, Glutamicibacter protophormiae, Rhodotorula toruloides, Homo sapiens [Dib 2007, Geueke 2007, Kuan 2008, Hopkins 2013]
- expressed in Escherichia coli BL21(DE3) CodonPlus/pLysS cells; Trigonopsis variabilis [Komarova 2012]
- expressed in Escherichia coli BL21(DE3) or BL21 Star(DE3) cells; Rubrobacter xylanophilus [Takahashi 2014]
- expressed in Escherichia coli BL21(DE3)pLysS cells; Rhodotorula toruloides, Homo sapiens [Boselli 2007, Rosini 2008, Caligiuri 2008, Chang 2013]
- expressed in Escherichia coli BL21(DE3)Star cells; Rattus norvegicus [Frattini 2011, Luks 2017]
- expressed in Escherichia coli strain BL21; Rhodotorula toruloides, Trigonopsis variabilis [Wang 2008b]
- expressed in Escherichia coli strain BL21 (DE3); Sus scrofa [Fang 2008]
- expressed in Escherichia coli strain BL21(DE3) and HEK293-H cells; Homo sapiens [Adage 2008]
- expressed in Escherichia coli strain BL21(DE3)pLysS and in Nicotiana tabacum plastids; Schizosaccharomyces pombe [Gisby 2012]
- expressed in Escherichia coli strains BL21(DE3), TOP10FÂ, JM105, JM109, and BL21; Trigonopsis variabilis [Hou 2013]
- expressed in Escherichia coli Top10F', JM109, JM105, and BL21 cells; Trigonopsis variabilis [Liu 2008]
- expressed in Escherichia coli Tunner(DE3) cells; uncultured bacterium [Ou 2015]
- expressed in glioblastoma cells; Homo sapiens, Sus scrofa [Sacchi 2008]
- expressed in HeLa cells; Homo sapiens [Halvey 2007]
- expression in CHO cells; Homo sapiens, Rattus norvegicus [Smith 2009]
- expression in COS-1, NRK-52E and CCL-PK1 cells; Rattus norvegicus [Konno 2009]
- expression in Escherichia coli; Sus scrofa, Rhodotorula toruloides, Trigonopsis variabilis, Cyprinus carpio, Rasamsonia emersonii [Watanabe 1989, Molla 2000, Ju 1998, Sarower 2003a, Piubelli 2002, Shimekake 2019]
- expression in Escherichia coli strain BL21(DE3), optimization of culture condition for the recombinant production of D-amino acid oxidase in Escherichia coli, overview; Trigonopsis variabilis [Kim 2008]
- expression in Escherichia coli. TvDAO can be produced in Escherichia coli as a fully functional recombinant protein. They also show that microheterogeneity due to modification of Cys108 is avoided completely during production and purification; Trigonopsis variabilis [Dib 2007]
- expression in Kluyveromyces lactis; Trigonopsis variabilis [Pilone 2000]
- expression in Pichia pastoris strain CBS 7435, the enzyme production is enhanced to 350 kUnits/l of fed-batch bioreactor culture with a productivity of 3.1 kUnits/l h, subcloning in Escherichia coli. Expression optimzation and quantitative real-time PCR analysis expression analysis,overview; Rhodotorula toruloides [Abad 2011]
- expression in Saccharomyces cerevisiae; Trigonopsis variabilis [Pilone 2000]
- expression of DAAO in Spodoptera frugiperda Sf9 cells; Rattus norvegicus, Homo sapiens [Duplantier 2009]
- expression of EGFP-tagged DAAO in U-87 glioblastoma cells, transient coexpression of pLG72; Homo sapiens [Caldinelli 2010]
- expression of His-tagged DAO (HDAO) in Pichia pastoris using the glyceraldehydes-3-phosphate dehydrogenase promoter. The maximal level of HDAO expression using the P(GAP) integrant is attained in 13 h and is equal to that obtained using the P(AOX1) integrant in 43 h.In-frame fusion of Saccharomyces cerevisiae alpha-factor secretion signal under a P(GAP) or P(AOX1) results in low-level secretion of active HDAO, which is not of practical use; Trigonopsis variabilis [Zheng 2006]
- expression of recombinant enzyme, using the CYP1A1 promoter, in murine hepatoma Hepa1c1c7 cells; Homo sapiens [Nguyen 2009]
- expression of recombinant N-terminally Strep-tagged enzyme in Escherichia coli strain BL21(DE3); Trigonopsis variabilis [Dib 2008]
- expression of Strep-tagged wild-type and mutant enzymes in Escherichia coli strain BL21 (DE3), induction by DL-Ala; Trigonopsis variabilis [Mueller 2010]
- expression of wild-type enzyme and mutants F54Y in Escherichia coli BL21(DE3); Trigonopsis variabilis [Wong 2010]
- functional enzyme overexpression in Escherichia coli strain BL21(DE3), method optimization and upscaling, detailed overview; Homo sapiens [Romano 2009]
- gene Y69Ap, expression of DAO in Escherichia coli; Caenorhabditis elegans [Katane 2010b]
- genotyping; Mus musculus, Homo sapiens [Labrie 2009a, Mitchell 2010]
- genotyping of the enzyme in healthy and schizophrenic individuals, association between dysbindin and DAO single nucleotide polymorphisms and the positive and negative syndrome scale, PANSS, overview. Significant association between the dysbindin SNP rs3213207 and severity of both negative symptoms and total symptom load, as well as between the DAO SNP rs2070587 and total symptom score and severity of anxiety and depression; Homo sapiens [Wirgenes 2009]
- overexpression in Candida boidinii strain aod1 DELTA; [Candida] boidinii [Yurimoto 2001]
- overexpression in Escherichia coli; Cyprinus carpio [Sarower 2005]
- quantitative real-time PCR expression analysis in different cells; Rattus norvegicus [Chung 2010]
- rat C6 glial cell overexpressing mouse D-amino acid oxidase; Mus musculus [Park 2006]
- real-time quantitative PCR expression analysis; Rattus norvegicus [Zhao 2009a]
- recombinant enzyme expression in Escherichia coli; Homo sapiens [Khoronenkova 2008b, Caldinelli 2009]
- recombinant enzyme expression in Escherichia coli strain BL21(DE3), optimization of fermentation and cryopreservation of the recombinant Escherichia coli cells, detailed overview; Trigonopsis variabilis [Kim 2009]
- recombinant expression in rat C6 cells; Mus musculus [Abou El-Magd 2009]
- recombinant expression of the enzyme; Homo sapiens [Abou El-Magd 2009]
- simple and rapid genotyping of D-amino acid oxidase gene recognizing a crucial variant in the ddY strain using microchip electrophoresis, method development, overview. Verification of the genotyping method by the crossbreeding of DAO+/+ and DAO-/- mice; Mus musculus [Tojo 2009]
- stable expression in Pichia pastoris with 7fold enhancement of the intracellular level of oxidase activity, expression optimization by codon redesign as well as efficient subcellular targeting of the enzyme to peroxisomes; Trigonopsis variabilis [Abad 2010]
- the gene encoding the enzyme is located on chromosome 12q24; Homo sapiens [Habl 2009]
- the His-tagged enzyme is expressed in Escherichia coli; Trigonopsis variabilis [Arroyo 2007]
- two cDNA genes were connected by a hexanucleotide linker and heterologously expressed in Escherichia coli to produce the corresponding double DAO with two subunits fused into a single polypeptide; Rhodotorula toruloides, Trigonopsis variabilis [Wang 2008a]

Purification:
- affinity chromatography on Cibacron Blue Sepharose; Sus scrofa [Leonil 1985]
- ammonium sulfate precipitation, Toyopearl butyl column chromatography, and Q Sepharose column chromatography; Xenopus laevis [Soma 2013]
- enzyme intracellularly expressed under P(GAP) integrant in Pichia pastoris; Trigonopsis variabilis [Zheng 2006]
- His-Bind column chromatography; Rhodotorula toruloides, Trigonopsis variabilis [Wang 2008a, Wang 2008b, Kuan 2008]
- Hitrap chelating chromatography; Rhodotorula toruloides [Rosini 2008, Caligiuri 2008]
- HiTrap DEAE column chromatography; Sus scrofa [Fang 2008]
- large scale purification of apo-D-aminoacid oxidase; Sus scrofa [Harbron 1992]
- Mono Q HR 10/10 column chromatography and Sephacryl S-200 gel filtration; Trigonopsis variabilis [Khoronenkova 2008a]
- MonoQ column chromatography; Trigonopsis variabilis [Dib 2007]
- MonoQ column chromatography and Sephadex G-25 gel filtration; Trigonopsis variabilis [Komarova 2012]
- mutant enzyme M213R; Rhodotorula toruloides [Sacchi 2002]
- Ni-NTA column chromatography; uncultured bacterium [Ou 2015]
- Ni-NTA column chromatography and gel filtration; Homo sapiens [Hopkins 2013]
- Ni2+-chelate affinity column chromatography; Rattus norvegicus [Frattini 2011]
- partial; Neurospora crassa, Chlorella vulgaris [Rosenfeld 1977, Pistorius 1977]
- partial purification by heat treatment at 53°C; Homo sapiens [Rachadech 2020]
- phenyl-Sepharose column chromatography; Rhodotorula toruloides [Boselli 2007]
- Q-Sepharose column chromatography and hydroxyapatite column chromatography; Glutamicibacter protophormiae [Geueke 2007]
- recombinant DAAO from Spodoptera frugiperda Sf9 cells; Rattus norvegicus, Homo sapiens [Duplantier 2009]
- recombinant DAO from Escherichia coli to homogeneity; Caenorhabditis elegans [Katane 2010b]
- recombinant DAo from Pichia pastoris strain CBS 7435, the yeast cells are permeabilized by freeze-drying and incubation in 10% v/v 2-propanol resulting in a highly active, 1.6 kUnits/g dry matter, and stable oxidase preparation; Rhodotorula toruloides [Abad 2011]
- recombinant enzyme; Cyprinus carpio [Sarower 2005]
- recombinant enzyme by ammonium sulfate fractionation, anion exchange chromatography, and dialysis; Homo sapiens [Abou El-Magd 2009]
- recombinant enzyme from Escherichia coli; Homo sapiens [Caldinelli 2009]
- recombinant enzyme from Escherichia coli strain BL21(DE3); Homo sapiens [Romano 2009]
- recombinant enzyme fused to the maltose-binding protein from Escherichia coli strain TB1 by maltose affinity chromatography; Zea mays [Gholizadeh 2009]
- recombinant N-terminally Strep-tagged enzyme to homogeneity from Escherichia coli strain BL21(DE3) by affinity chromatography; Trigonopsis variabilis [Dib 2008]
- recombinant Strep-tagged wild-type and mutant enzymes from Escherichia coli strain BL21 (DE3) by ultracentrifugation, affinity and anion exchange chromatography; Trigonopsis variabilis [Mueller 2010]
- recombinant wild-type enzyme and mutants from Escherichia coli BL21(DE3); Trigonopsis variabilis [Wong 2010]
- Resource-Q anion exchange column chromatography; Homo sapiens [Adage 2008]
- Talon metal affinity column chromatography, and Superdex 200 gel filtration; Rubrobacter xylanophilus [Takahashi 2014]
- UNO Q6 column chromatography, and Superdex 200 gel filtration; Homo sapiens [Hin 2015]
- wild-type enzyme and DELTAloop mutant; Rhodotorula toruloides [Pollegioni 2003]

References:
[Sacchi 2002] Sacchi, S.; Lorenzi, S.; Molla, G.; Pilone, M.S.; Rossetti, C.; Pollegioni, L. Engineering the substrate specificity of D-amino-acid oxidase (2002), J. Biol. Chem., 277, 27510-27516.
[Harbron 1992] Harbron, S.; Fisher, M.; Rabin, B.R. Large scale preparation and purification of apo-D-aminoacid oxidase for use in novel amplification assays (1992), Biotechnol. Tech., 6, 55-60.
[Watanabe 1989] Watanabe, F.; Fukui, K.; Momoi, K.; Miyake, Y. Expression of normal and abnormal porcine kidney D-amino acid oxidase in Escherichia coli: purification and characterization of the enzymes (1989), Biochem. Biophys. Res. Commun., 165, 1422-1427.
[Rosenfeld 1977] Rosenfeld, M.G.; Leiter, E.H. Isolation and characterization of a mitochondrial D-amino acid oxidase from Neurospora crassa (1977), Can. J. Biochem., 55, 66-74.
[Pistorius 1977] Pistorius, E.K.; Voss, H. A D-amino acid oxidase from Chlorella vulgaris (1977), Biochim. Biophys. Acta, 481, 395-406.
[Kubicek-Pranz 1985] Kubicek-Pranz, E.M.; Röhr, M. D-amino acid oxidase from the yeast Trigonopsis variabilis (1985), J. Appl. Biochem., 7, 104-113.
[Bergmeyer 1974] Bergmeyer, H.U. D-Aminosäure-Oxydase (1974), Methods Enzym. Anal. , 3rd Ed. (Bergmeyer, H. U. , ed. ), 1, 460-461.
[Leonil 1985] Leonil, J.; Langrene, S.; Sicsic, S.; Le Goffic, F. Purification of D-amino acid oxidase apoenzyme by affinity chromatography on Cibacron Blue Sepharose (1985), J. Chromatogr., 347, 316-319.
[Simonetta 1987] Simonetta, M.P.; Vanoni, M.A.; Casalin, P. Purification and properties of D-amino-acid oxidase, an inducible flavoenzyme from Rhodotorula gracilis (1987), Biochim. Biophys. Acta, 914, 136-142.
[Yurimoto 2001] Yurimoto, H.; Hasegawa, T.; Sakai, Y.; Kato, N.; Biosci. Biotechnol. Biochem. 65, 627-633 (2001) Characterization and high-level production of D-amino acid oxidase in Candida boidinii
[Molla 2000] Molla, G.; Porrini, D.; Job, V.; Motteran, L.; Vegezzi, C.; Campaner, S.; Pilone, M.S.; Pollegioni, L. Role of arginine 285 in the active site of Rhodotorula gracilis D-amino acid oxidase. A site-directed mutagenesis study (2000), J. Biol. Chem., 275, 24715-24721.
[Ju 1998] Ju, S.S.; Lin, L.L.; Wang, W.C.; Hsu, W.H. A conserved aspartate is essential for FAD binding and catalysis in the D-amino acid oxidase from Trigonopsis variabilis (1998), FEBS Lett., 436, 119-122.
[Pilone 2000] Pilone, M.S. D-Amino acid oxidase: new findings (2000), Cell. Mol. Life Sci., 57, 1732-1747.
[Sarower 2003a] Sarower, M.G.; Okada, S.; Abe, H. Molecular characterization of D-amino acid oxidase from common carp Cyprinus carpio and its induction with exogenous free D-alanine (2003), Arch. Biochem. Biophys., 420, 121-129.
[Sarower 2005] Sarower, M.G.; Okada, S.; Abe, H. Catalytic and structural characteristics of carp hepatopancreas D-amino acid oxidase expressed in Escherichia coli (2005), Comp. Biochem. Physiol. B, 140, 417-425.
[Piubelli 2002] Piubelli, L.; Caldinelli, L.; Molla, G.; Pilone, M.S.; Pollegioni, L. Conversion of the dimeric D-amino acid oxidase from Rhodotorula gracilis to a monomeric form. A rational mutagenesis approach (2002), FEBS Lett., 526, 43-48.
[Pollegioni 2002] Pollegioni, L.; Diederichs, K.; Molla, G.; Umhau, S.; Welte, W.; Ghisla, S.; Pilone, M.S. Yeast D-amino acid oxidase: structural basis of its catalytic properties (2002), J. Mol. Biol., 324, 535-546.
[Pollegioni 2003] Pollegioni, L.; Iametti, S.; Fessas, D.; Caldinelli, L.; Piubelli, L.; Barbiroli, A.; Pilone, M.S.; Bonomi, F. Contribution of the dimeric state to the thermal stability of the flavoprotein D-amino acid oxidase (2003), Protein Sci., 12, 1018-1029.
[Dib 2007] Dib, I.; Stanzer, D.; Nidetzky, B. Trigonopsis variabilis D-amino aacid oxidase: control of protein quality and opportunities for biocatalysis through production in Escherichia coli (2007), Appl. Environ. Microbiol., 73, 331-333.
[Zheng 2006] Zheng, H.; Wang, X.; Chen, J.; Zhu, K.; Zhao, Y.; Yang, Y.; Yang, S.; Jiang, W. Expression, purification, and immobilization of His-tagged D-amino acid oxidase of Trigonopsis variabilis in Pichia pastoris (2006), Appl. Microbiol. Biotechnol., 70, 683-689.
[Park 2006] Park, H.K.; Shishido, Y.; Ichise-Shishido, S.; Kawazoe, T.; Ono, K.; Iwana, S.; Tomita, Y.; Yorita, K.; Sakai, T.; Fukui, K. Potential role for astroglial D-amino acid oxidase in extracellular D-serine metabolism and cytotoxicity (2006), J. Biochem., 139, 295-304.
[Kawazoe 2006] Kawazoe, T.; Tsuge, H.; Pilone, M.S.; Fukui, K. Crystal structure of human D-amino acid oxidase: context-dependent variability of the backbone conformation of the VAAGL hydrophobic stretch located at the si-face of the flavin ring (2006), Protein Sci., 15, 2708-2717.
[Khoronenkova 2008a] Khoronenkova, S.V.; Tishkov, V.I. High-throughput screening assay for D-amino acid oxidase (2008), Anal. Biochem., 374, 405-410.
[Pernot 2008] Pernot, P.; Mothet, J.P.; Schuvailo, O.; Soldatkin, A.; Pollegioni, L.; Pilone, M.; Adeline, M.T.; Cespuglio, R.; Marinesco, S. Characterization of a yeast D-amino acid oxidase microbiosensor for D-serine detection in the central nervous system (2008), Anal. Chem., 80, 1589-1597.
[Halvey 2007] Halvey, P.J.; Hansen, J.M.; Johnson, J.M.; Go, Y.M.; Samali, A.; Jones, D.P. Selective oxidative stress in cell nuclei by nuclear-targeted D-amino acid oxidase (2007), Antioxid. Redox Signal., 9, 807-816.
[Geueke 2007] Geueke, B.; Weckbecker, A.; Hummel, W. Overproduction and characterization of a recombinant D-amino acid oxidase from Arthrobacter protophormiae (2007), Appl. Microbiol. Biotechnol., 74, 1240-1247.
[Kawazoe 2007a] Kawazoe, T.; Tsuge, H.; Imagawa, T.; Aki, K.; Kuramitsu, S.; Fukui, K. Structural basis of D-DOPA oxidation by D-amino acid oxidase: altersodiumtive pathway for dopamine biosynthesis (2007), Biochem. Biophys. Res. Commun., 355, 385-391.
[Nidetzky 2007] Nidetzky, B. Stability and stabilization of D-amino acid oxidase from the yeast Trigonopsis variabilis (2007), Biochem. Soc. Trans., 35, 1588-1592.
[Arroyo 2007] Arroyo, M.; Menendez, M.; Garcia, J.L.; Campillo, N.; Hormigo, D.; De la Mata, I.; Castillon, M.P.; Acebal, C. The role of cofactor binding in tryptophan accessibility and conformational stability of His-tagged D-amino acid oxidase from Trigonopsis variabilis (2007), Biochim. Biophys. Acta, 1774, 556-565.
[Boselli 2007] Boselli, A.; Piubelli, L.; Molla, G.; Pilone, M.S.; Pollegioni, L.; Sacchi, S. Investigating the role of active site residues of Rhodotorula gracilis D-amino acid oxidase on its substrate specificity (2007), Biochimie, 89, 360-368.
[Kim 2008] Kim, S.; Kim, N.; Shin, C.; Kim, C. Optimization of culture condition for the production of D-amino acid oxidase in a recombinant Escherichia coli (2008), Biotechnol. Bioprocess Eng., 13, 144-149.
[Wang 2008a] Wang, S.J.; Yu, C.Y.; Lee, C.K.; Chern, M.K.; Kuan, I.C. Subunit fusion of two yeast D-amino acid oxidases enhances their thermostability and resistance to H2O2 (2008), Biotechnol. Lett., 30, 1415-1422.
[Wang 2008b] Wang, S.J.; Yu, C.Y.; Kuan, I.C. Stabilization of native and double D-amino acid oxidases from Rhodosporidium toruloides and Trigonopsis variabilis by immobilization on streptavidin-coated magnetic beads (2008), Biotechnol. Lett., 30, 1973-1981.
[Pollegioni 2007a] Pollegioni, L.; Piubelli, L.; Sacchi, S.; Pilone, M.S.; Molla, G. Physiological functions of D-amino acid oxidases: from yeast to humans (2007), Cell. Mol. Life Sci., 64, 1373-1394.
[Kawazoe 2007b] Kawazoe, T.; Park, H.K.; Iwana, S.; Tsuge, H.; Fukui, K. Human D-amino acid oxidase: an update and review (2007), Chem. Rec., 7, 305-315.
[Adage 2008] Adage, T.; Trillat, A.C.; Quattropani, A.; Perrin, D.; Cavarec, L.; Shaw, J.; Guerassimenko, O.; Giachetti, C.; Greco, B.; Chumakov, I.; Halazy, S.; Roach, A.; Zaratin, P. In vitro and in vivo pharmacological profile of AS057278, a selective D-amino acid oxidase inhibitor with potential anti-psychotic properties (2008), Eur. Neuropsychopharmacol., 18, 200-214.
[Fang 2008] Fang, J.; Deng, D.; Nakamura, H.; Akuta, T.; Qin, H.; Iyer, A.K.; Greish, K.; Maeda, H. Oxystress inducing antitumor therapeutics via tumor-targeted delivery of PEG-conjugated D-amino acid oxidase (2008), Int. J. Cancer, 122, 1135-1144.
[Sacchi 2008] Sacchi, S.; Bernasconi, M.; Martineau, M.; Mothet, J.P.; Ruzzene, M.; Pilone, M.S.; Pollegioni, L.; Molla, G. pLG72 modulates intracellular D-serine levels through its interaction with D-amino acid oxidase: Effect on schizophrenia susceptibility (2008), J. Biol. Chem., 283, 22244-22256.
[Kuan 2008] Kuan, I.; Liao, R.; Hsieh, H.; Chen, K.; Yu, C. Properties of Rhodotorula gracilis D-amino acid oxidase immobilized on magnetic beads through His-tag (2008), J. Biosci. Bioeng., 105, 110-115.
[Rosini 2008] Rosini, E.; Molla, G.; Rossetti, C.; Pilone, M.S.; Pollegioni, L.; Sacchi, S. A biosensor for all D-amino acids using evolved D-amino acid oxidase (2008), J. Biotechnol., 135, 377-384.
[Caligiuri 2008] Caligiuri, A.; DArrigo, P.; Rosini, E.; Pedrocchi-Fantoni, G.; Tessaro, D.; Molla, G.; Servi, S.; Pollegioni, L. Activity of yeast D-amino acid oxidase on aromatic unnatural amino acids (2008), J. Mol. Catal. B, 50, 93-98.
[Konno 2009] Konno, R.; Okamura, T.; Kasai, N.; Summer, K.H.; Niwa, A. Mutant rat strain lacking D-amino-acid oxidase (2009), Amino Acids, 37, 367-375.
[Liu 2008] Liu, Y.; Li, Q.; Zhu, H.; Yang, J. High soluble expression of D-amino acid oxidase in Escherichia coli regulated by a native promoter (2008), Appl. Biochem. Biotechnol., 158, 313-322.
[Khoronenkova 2008b] Khoronenkova, S.V.; Tishkov, V.I. D-amino acid oxidase: physiological role and applications (2008), Biochemistry (Moscow), 73, 1511-1518.
[Gholizadeh 2009] Gholizadeh, A.; Kohnehrouz, B.B.; Biochemistry (Moscow) 74, 137-144 (2009) Molecular cloning and expression in Escherichia coli of an active fused Zea mays L. D-amino acid oxidase
[Kim 2009] Kim, S.J.; Park, H.W.; Shin, C.H.; Kim, C.W. Establishment of a cryopreservation method for the industrial use of D-amino acid oxidase-overexpressing Escherichia coli (2009), Biosci. Biotechnol. Biochem., 73, 299-303.
[Dib 2008] Dib, I.; Nidetzky, B. The stabilizing effects of immobilization in D-amino acid oxidase from Trigonopsis variabilis (2008), BMC Biotechnol., 8, 72.
[Nguyen 2009] Nguyen, L.P.; Hsu, E.L.; Chowdhury, G.; Dostalek, M.; Guengerich, F.P.; Bradfield, C.A. D-amino acid oxidase generates agonists of the aryl hydrocarbon receptor from D-tryptophan (2009), Chem. Res. Toxicol., 22, 1897-1904.
[Rosini 2009] Rosini, E.; Pollegioni, L.; Ghisla, S.; Orru, R.; Molla, G. Optimization of D-amino acid oxidase for low substrate concentrations - towards a cancer enzyme therapy (2009), FEBS J., 276, 4921-4932.
[Labrie 2009a] Labrie, V.; Wang, W.; Barger, S.W.; Baker, G.B.; Roder, J.C.; Genes Brain Behav. 9, 11-25 (2009) Genetic loss of D-amino acid oxidase activity reverses schizophrenia-like phenotypes in mice
[Duplantier 2009] Duplantier, A.J.; Becker, S.L.; Bohanon, M.J.; Borzilleri, K.A.; Chrunyk, B.A.; Downs, J.T.; Hu, L.Y.; El-Kattan, A.; James, L.C.; Liu, S.; Lu, J.; Maklad, N.; Mansour, M.N.; Mente, S.; Piotrowski, M.A.; Sakya, S.M.; Sheehan, S.; Steyn, S.J.; Strick, C.A.; Williams, V.A.; Zhang, L. Discovery, SAR, and pharmacokinetics of a novel 3-hydroxyquinolin-2(1H)-one series of potent D-amino acid oxidase (DAAO) inhibitors (2009), J. Med. Chem., 52, 3576-3585.
[Habl 2009] Habl, G.; Zink, M.; Petroianu, G.; Bauer, M.; Schneider-Axmann, T.; von Wilmsdorff, M.; Falkai, P.; Henn, F.A.; Schmitt, A. Increased D-amino acid oxidase expression in the bilateral hippocampal CA4 of schizophrenic patients: a post-mortem study (2009), J. Neural Transm., 116, 1657-1665.
[Smith 2009] Smith, S.M.; Uslaner, J.M.; Yao, L.; Mullins, C.M.; Surles, N.O.; Huszar, S.L.; McNaughton, C.H.; Pascarella, D.M.; Kandebo, M.; Hinchliffe, R.M.; Sparey, T.; Brandon, N.J.; Jones, B.; Venkatraman, S.; Young, M.B.; Sachs, N.; Jacobson, M.A.; Hutson, P.H. The behavioral and neurochemical effects of a novel D-amino acid oxidase inhibitor compound 8 [4H-thieno [3,2-b]pyrrole-5-carboxylic acid] and D-serine (2009), J. Pharmacol. Exp. Ther., 328, 921-930.
[Zhao 2009a] Zhao, W.J.; Gao, Z.Y.; Wei, H.; Nie, H.Z.; Zhao, Q.; Zhou, X.J.; Wang, Y.X. Spinal D-amino acid oxidase contributes to neuropathic pain in rats (2009), J. Pharmacol. Exp. Ther., 332, 248-254.
[Abou El-Magd 2009] Abou El-Magd, R.; Park, H.; Kawazoe, T.; Iwana, S.; Ono, K.; Chung, S.; Miyano, M.; Yorita, K.; Sakai, T.; Fukui, K.; J. Psychopharmacol. (Oxford) 2009, 1-13 (2009) The effect of risperidone on D-amino acid oxidase activity as a hypothesis for a novel mechanism of action in the treatment of schizophrenia
[Tojo 2009] Tojo, Y.; Hamase, K.; Konno, R.; Koyanagi, S.; Ohdo, S.; Zaitsu, K. Simple and rapid genotyping of D-amino acid oxidase gene recognizing a crucial variant in the ddY strain using microchip electrophoresis (2009), J. Sep. Sci., 32, 430-436.
[Wirgenes 2009] Wirgenes, K.V.; Djurovic, S.; Agartz, I.; Jonsson, E.G.; Werge, T.; Melle, I.; Andreassen, O.A. Dysbindin and D-amino-acid-oxidase gene polymorphisms associated with positive and negative symptoms in schizophrenia (2009), Neuropsychobiology, 60, 31-36.
[Romano 2009] Romano, D.; Molla, G.; Pollegioni, L.; Marinelli, F. Optimization of human D-amino acid oxidase expression in Escherichia coli (2009), Protein Expr. Purif., 68, 72-78.
[Caldinelli 2009] Caldinelli, L.; Molla, G.; Sacchi, S.; Pilone, M.S.; Pollegioni, L. Relevance of weak flavin binding in human D-amino acid oxidase (2009), Protein Sci., 18, 801-810.
[Mueller 2010] Mueller, M.; Kratzer, R.; Schiller, M.; Slavica, A.; Rechberger, G.; Kollroser, M.; Nidetzky, B. The role of Cys108 in Trigonopsis variabilis D-amino acid oxidase examined through chemical oxidation studies and point mutations C108S and C108D (2010), Biochim. Biophys. Acta, 1804, 1483-1491.
[Abad 2011] Abad, S.; Nahalka, J.; Winkler, M.; Bergler, G.; Speight, R.; Glieder, A.; Nidetzky, B. High-level expression of Rhodotorula gracilis D: -amino acid oxidase in Pichia pastoris (2011), Biotechnol. Lett., 33, 557-563.
[Katane 2010b] Katane, M.; Saitoh, Y.; Seida, Y.; Sekine, M.; Furuchi, T.; Homma, H.; Chem. Biodivers. 7, 1424-1434 (2010) Comparative characterization of three D-aspartate oxidases and one D-amino acid oxidase from Caenorhabditis elegans
[Chung 2010] Chung, S.P.; Sogabe, K.; Park, H.K.; Song, Y.; Ono, K.; Abou El-Magd, R.M.; Shishido, Y.; Yorita, K.; Sakai, T.; Fukui, K. Potential cytotoxic effect of hydroxypyruvate produced from D-serine by astroglial D-amino acid oxidase (2010), J. Biochem., 148, 743-753.
[Abad 2010] Abad, S.; Nahalka, J.; Bergler, G.; Arnold, S.A.; Speight, R.; Fotheringham, I.; Nidetzky, B.; Glieder, A. Stepwise engineering of a Pichia pastoris D-amino acid oxidase whole cell catalyst (2010), Microb. Cell Fact., 9, 24.
[Wong 2010] Wong, K.S.; Fong, W.P.; Tsang, P.W. A single Phe54Tyr substitution improves the catalytic activity and thermostability of Trigonopsis variabilis D-amino acid oxidase (2010), New Biotechnol., 27, 78-84.
[Mitchell 2010] Mitchell, J.; Paul, P.; Chen, H.J.; Morris, A.; Payling, M.; Falchi, M.; Habgood, J.; Panoutsou, S.; Winkler, S.; Tisato, V.; Hajitou, A.; Smith, B.; Vance, C.; Shaw, C.; Mazarakis, N.D.; de Belleroche, J. Familial amyotrophic lateral sclerosis is associated with a mutation in D-amino acid oxidase (2010), Proc. Natl. Acad. Sci. USA, 107, 7556-7561.
[Caldinelli 2010] Caldinelli, L.; Molla, G.; Bracci, L.; Lelli, B.; Pileri, S.; Cappelletti, P.; Sacchi, S.; Pollegioni, L. Effect of ligand binding on human D-amino acid oxidase: implications for the development of new drugs for schizophrenia treatment (2010), Protein Sci., 19, 1500-1512.
[Komarova 2012] Komarova, N.V.; Golubev, I.V.; Khoronenkova, S.V.; Chubar, T.A.; Tishkov, V.I.; Biochemistry 77, 1181-1189 (2012) Engineering of substrate specificity of D-amino acid oxidase from the yeast Trigonopsis variabilis: directed mutagenesis of Phe258 residue
[Soma 2013] Soma, H.; Furuya, R.; Kaneko, R.; Tsukamoto, A.; Sirasu, K.; Tanigawa, M.; Nagata, Y. D-Amino acid oxidase and presence of D-proline in Xenopus laevis (2013), Comp. Biochem. Physiol. B, 166, 165-171.
[Frattini 2011] Frattini, L.F.; Piubelli, L.; Sacchi, S.; Molla, G.; Pollegioni, L. Is rat an appropriate animal model to study the involvement of D-serine catabolism in schizophrenia? Insights from characterization of D-amino acid oxidase (2011), FEBS J., 278, 4362-4373.
[Hondo 2013] Hondo, T.; Warizaya, M.; Niimi, T.; Namatame, I.; Yamaguchi, T.; Nakanishi, K.; Hamajima, T.; Harada, K.; Sakashita, H.; Matsumoto, Y.; Orita, M.; Takeuchi, M. 4-Hydroxypyridazin-3(2H)-one derivatives as novel D-amino acid oxidase inhibitors (2013), J. Med. Chem., 56, 3582-3592.
[Gisby 2012] Gisby, M.F.; Mudd, E.A.; Day, A.; Plant Physiol. 160, 2219-2226 (2012) Growth of transplastomic cells expressing D-amino acid oxidase in chloroplasts is tolerant to D-alanine and inhibited by D-valine
[Hou 2013] Hou, J.; Liu, Y.; Li, Q.; Yang, J. High activity expression of D-amino acid oxidase in Escherichia coli by the protein expression rate optimization (2013), Protein Expr. Purif., 88, 120-126.
[Ou 2015] Ou, Q.; Liu, Y.; Deng, J.; Chen, G.; Yang, Y.; Shen, P.; Wu, B.; Jiang, C. A novel D-amino acid oxidase from a contaminated agricultural soil metagenome and its characterization (2015), Antonie van Leeuwenhoek, 107, 1615-1623 .
[Takahashi 2014] Takahashi, S.; Furukawara, M.; Omae, K.; Tadokoro, N.; Saito, Y.; Abe, K.; Kera, Y. A highly stable d-amino acid oxidase of the thermophilic bacterium Rubrobacter xylanophilus (2014), Appl. Environ. Microbiol., 80, 7219-7229 .
[Luks 2017] Luks, L.; Sacchi, S.; Pollegioni, L.; Dietrich, D.R. Novel insights into renal D-amino acid oxidase accumulation propiverine changes DAAO localization and peroxisomal size in vivo (2017), Arch. Toxicol., 91, 427-437 .
[Chang 2013] Chang, S.L.; Hsieh, C.H.; Chen, Y.J.; Wang, C.M.; Shih, C.S.; Huang, P.W.; Mir, A.; Lane, H.Y.; Tsai, G.E.; Chang, H.T. The C-terminal region of G72 increases D-amino acid oxidase activity (2013), Int. J. Mol. Sci., 15, 29-43 .
[Hopkins 2013] Hopkins, S.C.; Heffernan, M.L.; Saraswat, L.D.; Bowen, C.A.; Melnick, L.; Hardy, L.W.; Orsini, M.A.; Allen, M.S.; Koch, P.; Spear, K.L.; Foglesong, R.J.; Soukri, M.; Chytil, M.; Fang, Q.K.; Jones, S.W.; Varney, M.A.; Panatier, A.; Oliet, S.H.; Pollegioni, L.; Piubelli, L.; Molla, G.; Nardini, M.; Large, T.H. Structural, kinetic, and pharmacodynamic mechanisms of D-amino acid oxidase inhibition by small molecules (2013), J. Med. Chem., 56, 3710-3724 .
[Hin 2015] Hin, N.; Duvall, B.; Ferraris, D.; Alt, J.; Thomas, A.G.; Rais, R.; Rojas, C.; Wu, Y.; Wozniak, K.M.; Slusher, B.S.; Tsukamoto, T. 6-Hydroxy-1,2,4-triazine-3,5(2H,4H)-dione derivatives as novel D-amino acid oxidase inhibitors (2015), J. Med. Chem., 58, 7258-7272 .
[Han 2015] Han, H.; Zhu, B.; Fu, X.; You, S.; Wang, B.; Li, Z.; Zhao, W.; Peng, R.; Yao, Q. Overexpression of D-amino acid oxidase from Bradyrhizobium japonicum, enhances resistance to glyphosate in Arabidopsis thaliana (2015), Plant Cell Rep., 34, 2043-2051 .
[Yasukawa 2020] Yasukawa, K.; Kawahara, N.; Motojima, F.; Nakano, S.; Asano, Y. Porcine kidney D-amino acid oxidase-derived R-amine oxidases with new substrate specificities (2020), Enzymes, 47, 117-136 .
[Kato 2018] Kato, Y.; Hin, N.; Maita, N.; Thomas, A.G.; Kurosawa, S.; Rojas, C.; Yorita, K.; Slusher, B.S.; Fukui, K.; Tsukamoto, T. Structural basis for potent inhibition of D-amino acid oxidase by thiophene carboxylic acids (2018), Eur. J. Med. Chem., 159, 23-34 .
[Rachadech 2020] Rachadech, W.; Kato, Y.; Abou El-Magd, R.M.; Shishido, Y.; Kim, S.H.; Sogabe, H.; Maita, N.; Yorita, K.; Fukui, K. P219L substitution in human D-amino acid oxidase impacts the ligand binding and catalytic efficiency (2020), J. Biochem., 168, 557-567 .
[Shimekake 2019] Shimekake, Y.; Furuichi, T.; Abe, K.; Kera, Y.; Takahashi, S. A novel thermostable D-amino acid oxidase of the thermophilic fungus Rasamsonia emersonii strain YA (2019), Sci. Rep., 9, 11948 .